Curated chemical-gene interactions, Comparative Toxicogenomics Database
Organism: Mus musculus

Effects on cell and tissue processes:
- [Ozone results in increased cholesterol metabolic process] which results in increased chemical synthesis of the compound, in Lung (PMID 27703007)

Compound: atheronal-B (MeSH C512175)
